Organism: Homo sapiens
Type: enzyme
EC: 2.7.1.30
Location: Cytoplasm; Peripheral membrane protein; Cytoplasmic side; Mitochondrion outer membrane
General function: Involved in phosphotransferase activity, alcohol group as acceptor
Specific function: Key enzyme in the regulation of glycerol uptake and metabolism.
Domains: FGGY_C (PF02782), FGGY_N (PF00370)

Pathways
glycerol degradation via glycerol kinase pathway

Associated metabolites
Glycerol 3-phosphate; Glycerol; Adenosine triphosphate; ADP

Gene Ontology
Biological process: glycerol-3-phosphate metabolic process; glycerol catabolic process; glycerol metabolic process
Cellular component: mitochondrial outer membrane
Function: catalytic activity; glycerol kinase activity; phosphotransferase activity, alcohol group as acceptor; kinase activity; transferase activity, transferring phosphorus-containing groups; transferase activity
Molecular function: ATP binding; glycerol kinase activity
Process: polyol metabolic process; alditol metabolic process; glycerol metabolic process; glycerol-3-phosphate metabolic process; metabolic process; primary metabolic process; carbohydrate metabolic process; small molecule metabolic process; alcohol metabolic process

References
PMID 15815621, PMID 15489334, PMID 7987308

Protein: Putative glycerol kinase 3 (gene GK3P, UniProt Q14409, HMDBP02971); also called ATP:glycerol 3-phosphotransferase 3, GK 3, Glycerokinase 3, Glycerol kinase, testis specific 1